A compound

## Properties
* Formula: C19H24O6
* Exact mass: 348.1573
* Mol weight: 348.39

## Classification
* Phytochemical compounds > Terpenoids > Triterpenoids (C30) > Others

This compound is Eurycomalactone.
KEGG compound C08759

## Cross-references
* CAS: 23062-24-0
* PubChem: 10952
* KNApSAcK: C00003709
* NIKKAJI: J20.678D
